5-OH-BDE-47
Homo sapiens, Comparative Toxicogenomics Database, MeSH C580598

5-OH-BDE-47 results in decreased expression of mRNA:
- APAF1, BAK1, BAX, BBC3, BCL2L1, BCL2L11, BIRC2, BIRC5, BIRC6, CASP1, CASP10, CASP2, CASP3, CASP4, CASP6, CASP7, CASP8, CASP8AP2, CFLAR, FADD, FAS, MCL1, RIPK1, RIPK2, TNF, TNFRSF10A, TNFRSF1A, TNFRSF1B, TNFRSF21, TNFRSF25, TNFSF10, XIAP (PMID 27589474)
- ATR, CDKN1B, CDKN2A, CDKN2B (PMID 26988655)

5-OH-BDE-47 results in increased expression of mRNA:
- ATM, CCNA2, CCNB1, CCNB2, CCND1, CCND3, CCNE1, CDC25A, CDK1, CDK2, CDK4, CDK6, CDKN1A, CDKN2D, E2F1, E2F2, E2F3, RAF1, RB1 (PMID 26988655)
- TNFRSF10B (PMID 27589474)

5-OH-BDE-47 results in decreased expression of protein:
- BCL2L1, CASP6, CASP9 (PMID 27589474)
- ESR2 (PMID 26988655)

5-OH-BDE-47 affects the expression of mRNA:
- BOK, CASP9 (PMID 27589474)
- CDKN2C (PMID 26988655)

5-OH-BDE-47 results in increased expression of protein:
- CDK1, CDK7, E2F2 (PMID 26988655)

5-OH-BDE-47 results in increased phosphorylation of protein:
- MAPK1, MAPK3, PRKCA (PMID 26988655)

5-OH-BDE-47 results in decreased activity of protein:
- CASP8 (PMID 27589474)

5-OH-BDE-47 affects the expression of protein:
- ESR1 (PMID 26988655)

Interactions in context:
- 5-OH-BDE-47 promotes the reaction [Fulvestrant results in decreased expression of ESR1 protein] (PMID 26988655)
- Fulvestrant promotes the reaction [5-OH-BDE-47 affects the expression of ESR1 protein] (PMID 26988655)
- Fulvestrant promotes the reaction [5-OH-BDE-47 results in decreased expression of ESR2 protein] (PMID 26988655)

Effects on cell and tissue processes:
- 5-OH-BDE-47 results in increased cell population proliferation, in MCF-7 Cells (PMID 26988655)
- 5-OH-BDE-47 inhibits the reaction [2-(2-amino-3-methoxyphenyl)-4H-1-benzopyran-4-one results in increased cellular response to DNA damage stimulus], in Ovary, Cell Line, Tumor (PMID 27589474)
- 5-OH-BDE-47 inhibits the reaction [2-(2-amino-3-methoxyphenyl)-4H-1-benzopyran-4-one results in increased cellular response to DNA damage stimulus], in MCF-7 Cells (PMID 27589474)
- 5-OH-BDE-47 inhibits the reaction [Go 6976 results in increased cellular response to DNA damage stimulus], in Ovary, Cell Line, Tumor (PMID 27589474)
- 5-OH-BDE-47 inhibits the reaction [Go 6976 results in increased cellular response to DNA damage stimulus], in MCF-7 Cells (PMID 27589474)
- 5-OH-BDE-47 results in decreased cellular response to DNA damage stimulus, in MCF-7 Cells (PMID 27589474)
